MNXR157460: Folate Transport by OATP

Reaction: hydrogencarbonate (MNXM1094693) [side 1] + folate (MNXM617) [side 2] = hydrogencarbonate (MNXM1094693) [side 2] + folate (MNXM617) [side 1]
Mass and charge balanced. Transport between compartments.
Compounds:
- hydrogencarbonate (MNXM1094693; chebi:17544), CHO3, charge -1, SMILES [H]OC(=O)[O-]
- folate (MNXM617; chebi:62501), C19H17N7O6, charge -2, SMILES NC1=NC2=C(N=C(CNC3=CC=C(C(=O)N[C@@H](CCC(=O)[O-])C(=O)[O-])C=C3)C=N2)C(=O)N1

The same reaction in each source database:
- BiGG FOLOATPtc (Folate Transport by OATP): Bicarbonate [extracellular] + Folate [cytosol] = Bicarbonate [cytosol] + Folate [extracellular]
- VMH FOLOATPtc: Bicarbonate [cytosol] + Folate [extracellular] => Bicarbonate [extracellular] + Folate [cytosol]
